Enzyme: glyceraldehyde-3-phosphate dehydrogenase (NADP+)
EC 1.2.1.9
Class: Oxidoreductases > Acting on the aldehyde or oxo group of donors > With NAD+ or NADP+ as acceptor
Systematic name: D-glyceraldehyde-3-phosphate:NADP+ oxidoreductase
Also called: triosephosphate dehydrogenase (ambiguous); glyceraldehyde phosphate dehydrogenase (nicotinamide adenine dinucleotide phosphate); glyceraldehyde phosphate dehydrogenase (NADP+); glyceraldehyde 3-phosphate dehydrogenase (NADP+); NADP+-glyceraldehyde phosphate dehydrogenase; NADP+-glyceraldehyde-3-phosphate dehydrogenase; glyceraldehyde-3-phosphate:NADP+ reductase; nonphosphorylating glyceraldehyde-3-phosphate dehydrogenase

Reaction
D-glyceraldehyde 3-phosphate + NADP+ + H2O = 3-phospho-D-glycerate + NADPH + 2 H+

Reactions in KEGG
D-Glyceraldehyde 3-phosphate + NADP+ + H2O <=> 3-Phospho-D-glycerate + NADPH + H+ (R01058)

Substrates
D-glyceraldehyde 3-phosphate; NADP+; H2O

Products
3-phospho-D-glycerate; NADPH; H+

Pathways
Glycolysis / Gluconeogenesis (map00010)
Pentose phosphate pathway (map00030)
Metabolic pathways (map01100)
Microbial metabolism in diverse environments (map01120)

Orthologs
glyceraldehyde-3-phosphate dehydrogenase (NADP+) (gapN, K00131): Arabidopsis ALDH11A3

History
EC 1.2.1.9 created 1961

References
ROSENBERG LL and ARNON DI. The preparation and properties of a new glyceraldehyde-3-phosphate dehydrogenase from photosynthetic tissues. J Biol Chem 217:361-71 (1955) PMID:13271400
